Enzyme: hydroxymethylglutaryl-CoA hydrolase
EC 3.1.2.5
Class: Hydrolases > Acting on ester bonds > Thioester hydrolases
Systematic name: (S)-3-hydroxy-3-methylglutaryl-CoA hydrolase
Also called: beta-hydroxy-beta-methylglutaryl coenzyme A hydrolase; beta-hydroxy-beta-methylglutaryl coenzyme A deacylase; hydroxymethylglutaryl coenzyme A hydrolase; hydroxymethylglutaryl coenzyme A deacylase; 3-hydroxy-3-methylglutaryl-CoA hydrolase

Reaction
  (S)-3-hydroxy-3-methylglutaryl-CoA + H2O = CoA + 3-hydroxy-3-methylglutarate

Reactions in KEGG
  (S)-3-Hydroxy-3-methylglutaryl-CoA + H2O <=> CoA + 3-Hydroxy-3-methylglutarate (R02083)

Substrates
  (S)-3-hydroxy-3-methylglutaryl-CoA; H2O

Products
  CoA; 3-hydroxy-3-methylglutarate

History
  EC 3.1.2.5 created 1961

References
  DEKKER EE et al. beta-Hydroxy-beta-methylglutaryl coenzyme A deacylase. J Biol Chem 233:434-8 (1958) PMID:13563516
